Organism: Rhizobium tropici

Member: Probable lipid II flippase MurJ, gene murJ, UniProt O05467
  Location: Cell inner membrane; Multi-pass membrane protein
  Function: Involved in peptidoglycan biosynthesis. Transports lipid-linked peptidoglycan precursors from the inner to the outer leaflet of the cytoplasmic membrane.
  Evidence for the pathway: by sequence model

Pathway: peptidoglycan biosynthesis (cell wall biogenesis) in Rhizobium tropici.
